# ATP:AMP phosphotransferase
KEGG reaction R00127

[Equation]
ATP + AMP <=> 2 ADP

[Compounds]
- ATP (C00002, C10H16N5O13P3)
- ADP (C00008, C10H15N5O10P2)
- AMP (C00020, C10H14N5O7P)

[Substrate-product pairs]
- ATP / ADP (RC00002)
- ADP / AMP (RC00002)

[Pathways]
- Purine metabolism (map00230)
- Metabolic pathways (map01100)
- Biosynthesis of secondary metabolites (map01110)
- Nucleotide metabolism (map01232)
- Biosynthesis of cofactors (map01240)

[Modules]
- Adenine ribonucleotide biosynthesis, IMP => ADP,ATP (M00049)

[Enzymes]
- adenylate kinase (EC 2.7.4.3)

[Orthologs]
- adenylate kinase (adk, AK, K00939): human 100507855, AK7, AK8, AK1, AK2, AK4, AK5, 390877; budding yeast ADK1; Arabidopsis ADK, AT2G39270, AT3G01820, AT5G35170, AMK2, AT5G50370, ADK1; E. coli adk
- adenylate kinase (AK6, FAP7, K18532): human AK6; budding yeast FAP7; Arabidopsis AAK6
- adenylate/nucleoside-diphosphate kinase (AK9, K18533): human AK9

[Cross-references]
- RHEA: 12976
